Reaction: Digalactosyldiacylglycerol (1-(9Z,12Z,15Z)-octadecatrienoyl,2-(7Z,10Z)-hexadecadienoyl, 18:3(9Z,12Z,15Z)/16:2(7Z,10Z)) + an oxidized ferredoxin [iron-sulfur] cluster + O2 + 4 NADPH = Digalactosyldiacylglycerol (1-(9Z,12Z,15Z)-octadecatrienoyl,2-(7Z,10Z,13Z)-hexadecatrienoyl, 18:3(9Z,12Z,15Z)/16:3(7Z,10Z,13Z)) + a reduced ferredoxin [iron-sulfur] cluster + 4 NADP(+) + 2 H2O
Not balanced or not checked.
Compounds:
- Digalactosyldiacylglycerol (1-(9Z,12Z,15Z)-octadecatrienoyl,2-(7Z,10Z)-hexadecadienoyl, 18:3(9Z,12Z,15Z)/16:2(7Z,10Z)) (MNXM146278; biggM:dgdg1839Z12Z15Z1627Z10Z)
- an oxidized ferredoxin [iron-sulfur] cluster (MNXM178; metacycM:Oxidized-ferredoxins), Fe2S2*8, charge 2, SMILES [*][*][Fe+3]1([*][*])[S-2][Fe+3]([*][*])([*][*])[S-2]1
- O2 (MNXM735438; chebi:15379), O2, charge 0, SMILES O=O
- NADPH (MNXM738702; chebi:57783), C21H26N7O17P3, charge -4, SMILES NC(=O)C1=CN([C@@H]2O[C@H](COP(=O)([O-])OP(=O)([O-])OC[C@H]3O[C@@H](N4C=NC5=C4N=CN=C5N)[C@H](OP(=O)([O-])[O-])[C@@H]3O)[C@@H](O)[C@H]2O)C=CC1
- Digalactosyldiacylglycerol (1-(9Z,12Z,15Z)-octadecatrienoyl,2-(7Z,10Z,13Z)-hexadecatrienoyl, 18:3(9Z,12Z,15Z)/16:3(7Z,10Z,13Z)) (MNXM146279; biggM:dgdg1839Z12Z15Z1637Z10Z13Z)
- a reduced ferredoxin [iron-sulfur] cluster (MNXM169; metacycM:Reduced-ferredoxins), Fe2S2*8, charge 1, SMILES [*][*][Fe+2]1([*][*])[S-2][Fe+3]([*][*])([*][*])[S-2]1
- NADP(+) (MNXM5; chebi:58349), C21H25N7O17P3, charge -3, SMILES NC(=O)C1=CC=C[N+]([C@@H]2O[C@H](COP(=O)([O-])OP(=O)([O-])OC[C@H]3O[C@@H](N4C=NC5=C4N=CN=C5N)[C@H](OP(=O)([O-])[O-])[C@@H]3O)[C@@H](O)[C@H]2O)=C1
- H2O (WATER; mnx:WATER), H2O, charge 0, SMILES [H]O[H]

The same reaction in each source database:
- BiGG: Digalactosyldiacylglycerol (1-(9Z,12Z,15Z)-octadecatrienoyl,2-(7Z,10Z,13Z)-hexadecatrienoyl, 18:3(9Z,12Z,15Z)/16:3(7Z,10Z,13Z)) + Reduced ferredoxin + 2 H2O H2O + 4 Nicotinamide adenine dinucleotide phosphate = Digalactosyldiacylglycerol (1-(9Z,12Z,15Z)-octadecatrienoyl,2-(7Z,10Z)-hexadecadienoyl, 18:3(9Z,12Z,15Z)/16:2(7Z,10Z)) + Oxidized ferredoxin + 4 Nicotinamide adenine dinucleotide phosphate - reduced + O2 O2
- ModelSEED: 4 NADPH + O2 + Oxidizedferredoxin + Digalactosyldiacylglycerol (1-(9Z,12Z,15Z)-octadecatrienoyl,2-(7Z,10Z)-hexadecadienoyl, 18:3(9Z,12Z,15Z)/16:2(7Z,10Z)) = 2 H2O + 4 NADP + Reducedferredoxin + Digalactosyldiacylglycerol (1-(9Z,12Z,15Z)-octadecatrienoyl,2-(7Z,10Z,13Z)-hexadecatrienoyl, 18:3(9Z,12Z,15Z)/16:3(7Z,10Z,13Z))

Names: Omega-3 desaturase (18:3(9Z,12Z,15Z)/16:3(7Z,10Z,13Z)) (DGDG); omega-3 desaturase (18:3(9Z,12Z,15Z)/16:3(7Z,10Z,13Z)) (DGDG); R_DGDGW3DS1839Z12Z15Z1637Z10Z13Z2

Source identifiers: BiGG DGDGW3DS1839Z12Z15Z1637Z10Z13Z2, ModelSEED rxn34922
MetaNetX MNXR97304
